MNXR155845: 5,6-dimethylbenzimidazole synthase (NADH)

Reaction: Dimethylbenzimidazole + D-erythrose 4-phosphate + NAD(+) + H2O = NADH + FMNH2 + O2
Not balanced or not checked.

The same reaction in each source database:
- BiGG DMBZS1 (5,6-dimethylbenzimidazole synthase (NADH)): D-Erythrose 4-phosphate + H2O H2O + Nicotinamide adenine dinucleotide + Dimethylbenzimidazole = Reduced FMN + H+ + Nicotinamide adenine dinucleotide - reduced + O2 O2
